Reaction: 2-oxoaldehyde:NAD+ 2-oxidoreductase
KEGG reaction R01337

[Equation]
2-Oxoaldehyde + NAD+ + H2O <=> 2-Oxo acid + NADH + H+

[Compounds]
H2O (C00001, H2O)
NAD+ (C00003, C21H28N7O14P2)
NADH (C00004, C21H29N7O14P2)
H+ (C00080, H)
2-Oxo acid (C00161, C2HO3R)
2-Oxoaldehyde (C00538, C2HO2R)

[Substrate-product pairs]
NAD+ / NADH (RC00001)
2-Oxo acid / 2-Oxoaldehyde (RC00104)

[Enzymes]
2-oxoaldehyde dehydrogenase (NAD+) (EC 1.2.1.23)

[Cross-references]
RHEA: 22279
